CSNK2A2: innate immunity interactions
Curated in InnateDB. Organism: Homo sapiens.

CSNK2A2 physically interacts with Ksr1 (physical interaction). pull down, embryonic kidney cell line, PMID 17174095